MMP10: innate immunity interactions
Curated in InnateDB. Organism: Homo sapiens.

- MMP10 interacts with ADAMTSL1 (physical association). peptide array, PMID 24281761